Malonyl-CoA biosynthesis in Solanum lycopersicum (Tomato) (Lycopersicon esculentum)

Class: Lipid metabolism

Sub-pathway: malonyl-CoA from acetyl-CoA
Step 1 of 1: Acetyl-coenzyme A carboxylase carboxyl transferase subunit beta, chloroplastic, gene accD, UniProt Q2MI91, EC 2.1.3.15
  N(6)-carboxybiotinyl-L-lysyl-[protein] + acetyl-CoA = N(6)-biotinyl-L-lysyl-[protein] + malonyl-CoA [RHEA:54728]
  Cofactors: Zn(2+)
  Location: Plastid, chloroplast stroma. Plastid, chromoplast stroma
  Evidence for the pathway: by sequence model
